GINsim logical model, repository sybila/biodivine-boolean-models: AGS_FullModel_9May2015_AF_20150517 (part 2 of 2)

This is a model with interactions derived from general siganling knowledge on the MAPK, PI3K, NFkB, and Wnt/beta-catenin pathways, and with Boolean equations that recapitulate

All interactions are annotated with Pubmed IDs (PMID) pointing to literature references for the interaction.

All nodes are annotated with the following information:
Description:
Short description of function as annotated in Uniprot.


HGNC:
Official gene name.


Uniprot:
Uniprot accession ID.


Observation:
Summary of mutation status and referenced activity observations in unperturbed AGS cells.


- MAP3K8: levels 0-1. Description: In vitro, activates MAPK/ERK pathway.   HGNC: MAP3K8   Uniprot: P41279 (M3K8_HUMAN)   Observation: Expressed in AGS.  No known mutations in AGS. Reported to be inactive in unperturbed AGS cells in 1 publication (PMID 23828905)
- PI3K: levels 0-1. Description: Phosphoinositide-3-kinase (PI3K) that phosphorylates PtdIns (Phosphatidylinositol), PtdIns4P (Phosphatidylinositol 4-phosphate) and PtdIns(4,5)P2 (Phosphatidylinositol 4,5-bisphosphate) to generate phosphatidylinositol 3,4,5-trisphosphate (PIP3). PIP3 plays a key role by recruiting PH domain-containing proteins to the membrane, including AKT1 and PDPK1, activating signaling cascades involved in cell growth, survival, proliferation, motility and morphology. Participates in cellular signaling in response to various growth factors. Involved in the activation of AKT1 upon stimulation
- PDK1: levels 0-1. Description: Serine/threonine kinase which acts as a master kinase, phosphorylating and activating a subgroup of the AGC family of protein kinases. Its targets include: protein kinase B (PKB/AKT1, PKB/AKT2, PKB/AKT3), p70 ribosomal protein S6 kinase (RPS6KB1), p90 ribosomal protein S6 kinase (RPS6KA1, RPS6KA2 and RPS6KA3), cyclic AMP-dependent protein kinase (PRKACA), protein kinase C (PRKCD and PRKCZ), serum and glucocorticoid-inducible kinase (SGK1, SGK2 and SGK3), p21-activated kinase-1 (PAK1), protein kinase PKN (PKN1 and PKN2).   HGNC: PDPK1   Uniprot: O15530 (PDPK
- LRP: levels 0-1. Description: Component of the Wnt-Fzd-LRP5-LRP6 complex that triggers beta-catenin signaling through inducing aggregation of receptor-ligand complexes into ribosome-sized signalsomes. Cell-surface coreceptor of Wnt/beta-catenin signaling, which plays a pivotal role in bone formation. The Wnt-induced Fzd/LRP6 coreceptor complex recruits DVL1 polymers to the plasma membrane which, in turn, recruits the AXIN1/GSK3B-complex to the cell surface promoting the formation of signalsomes and inhibiting AXIN1/GSK3-mediated phosphorylation and destruction of beta-catenin.   HGNC: LRP5 LRP6
- ITCH: levels 0-1. Description: Acts as an E3 ubiquitin-protein ligase which accepts ubiquitin from an E2 ubiquitin-conjugating enzyme in the form of a thioester and then directly transfers the ubiquitin to targeted substrates. It catalyzes 'Lys-29'-, 'Lys-48'- and 'Lys-63'-linked ubiquitin conjugation. It is involved in the control of inflammatory signaling pathways.   HGNC: ITCH   Uniprot: Q96J02 (ITCH_HUMAN)   Observation: Expressed in AGS. No known mutations in AGS.
- DKK1: levels 0-1. Description: Antagonizes canonical Wnt signaling by inhibiting LRP5/6 interaction with Wnt and by forming a ternary complex with the transmembrane protein KREMEN that promotes internalization of LRP5/6.   HGNC: DKK1 DKK2 DKK3 DKK4   Uniprot: O94907 (DKK1_HUMAN) Q9UBU2 (DKK2_HUMAN) Q9UBP4 (DKK3_HUMAN) Q9UBT3 (DKK4_HUMAN)   Observation: DKK1 expressed in AGS. Other isoforms (DKK2, DKK3, DKK4) not expresed. No known mutations in AGS.
- Fz: levels 0-1. Description: Receptor for Wnt proteins. Most of frizzled receptors are coupled to the beta-catenin canonical signaling pathway, which leads to the activation of disheveled proteins, inhibition of GSK-3 kinase, nuclear accumulation of beta-catenin and activation of Wnt target genes.   HGNC: FZD1 FZD2 FZD3 FZD4 FZD5 FZD6 FZD7 FZD8 FZD9 FZD10   Uniprot: Q9UP38 (FZD1_HUMAN) Q14332 (FZD2_HUMAN) Q9NPG1 (FZD3_HUMAN) Q9ULV1 (FZD4_HUMAN) Q13467 (FZD5_HUMAN) O60353 (FZD6_HUMAN) O75084 (FZD7_HUMAN) Q9H461 (FZD8_HUMAN) O00144 (FZD9_HUMAN) Q9ULW2 (FZD10_HUMAN)
- Antisurvival: levels 0-3
- Axin: levels 0-1. Description: Component of the beta-catenin destruction complex required for regulating CTNNB1 levels through phosphorylation and ubiquitination, and modulating Wnt-signaling.   HGNC: AXIN1   Uniprot: O15169 (AXIN1_HUMAN)   Observation: Expressed in AGS. No known mutations in AGS. Reported to be active in unperturbed AGS cells in 1 publication (PMID 15878526) and inactive in 1 publication (PMID 21042278)
- GSK3: levels 0-1. Description: Constitutively active protein kinase that acts as a negative regulator in the hormonal control of glucose homeostasis, Wnt signaling and regulation of transcription factors and microtubules, by phosphorylating and inactivating glycogen synthase (GYS1 or GYS2), EIF2B, CTNNB1/beta-catenin, APC, AXIN1, DPYSL2/CRMP2, JUN, NFATC1/NFATC, MAPT/TAU and MACF1.In Wnt signaling, regulates the level and transcriptional activity of nuclear CTNNB1/beta-catenin.   HGNC: GSK3A GSK3B   Uniprot: P49840 (GSK3A_HUMAN) P49841 (GSK3B_HUMAN)   Observation: GSK3B is exp
- RTPKgene: levels 0-1. Description: Receptor tyrosine kinase binding ligands of the EGF family and activating several signaling cascades to convert extracellular cues into appropriate cellular responses. Known ligands include EGF, TGFA/TGF-alpha, amphiregulin, epigen/EPGN, BTC/betacellulin, epiregulin/EREG and HBEGF/heparin-binding EGF. Ligand binding triggers receptor homo- and/or heterodimerization and autophosphorylation on key cytoplasmic residues. The phosphorylated receptor recruits adapter proteins like GRB2 which in turn activates complex downstream signaling cascades. Activates at least 4 major downstream
- RSK: levels 0-1. Description: Serine/threonine-protein kinase that acts downstream of ERK (MAPK1/ERK2 and MAPK3/ERK1) signaling and mediates mitogenic and stress-induced activation of the transcription factors CREB1, ETV1/ER81 and NR4A1/NUR77, regulates translation through RPS6 and EIF4B phosphorylation, and mediates cellular proliferation, survival, and differentiation by modulating mTOR signaling and repressing pro-apoptotic function of BAD and DAPK1.   HGNC:   Uniprot: P51812 (KS6A3_HUMAN) Q15349 (KS6A2_HUMAN) Q15418 (KS6A1_HUMAN)   Observation: RPS6KA3 known to contain mu
- MSK: levels 0-1. Description: Serine/threonine-protein kinase that is required for the mitogen or stress-induced phosphorylation of the transcription factors CREB1 and ATF1 and for the regulation of the transcription factor RELA, and that contributes to gene activation by histone phosphorylation and functions in the regulation of inflammatory genes. Phosphorylates CREB1 and ATF1 in response to mitogenic or stress stimuli such as UV-C irradiation, epidermal growth factor (EGF) and anisomycin. Plays an essential role in the control of RELA transcriptional activity in response to TNF. Phosphorylates 'Ser-10' of
- CFLAR: levels 0-1. Description: Apoptosis regulator protein which may function as a crucial link between cell survival and cell death pathways in mammalian cells.   HGNC: CFLAR   Uniprot: O15519 (CFLAR_HUMAN)   Observation: Expressed in AGS. No known mutations in AGS. Reported to be active in unperturbed AGS cells in 1 publication (PMID 21245990)
- CK1: levels 0-1. Description: Casein kinases are operationally defined by their preferential utilization of acidic proteins such as caseins as substrates. Participates in Wnt signaling.    HGNC: CSNK1A1 CSNK1D CSNK1E   Uniprot: P48729 (KC1A_HUMAN)  P48730 (KC1D_HUMAN) P49674 (KC1E_HUMAN)   Observation: Expressed in AGS. No known mutations in AGS.
- Dvl: levels 0-1. Description: Participates in Wnt signaling by binding to the cytoplasmic C-terminus of frizzled family members and transducing the Wnt signal to down-stream effectors. Plays a role both in canonical and non-canonical Wnt signaling. Plays a role in the signal transduction pathways mediated by multiple Wnt genes.   HGNC: DVL1 DVL2 DVL3   Uniprot: O14640 (DVL1_HUMAN) O14641 (DVL2_HUMAN) Q92997 (DVL3_HUMAN)   Observation: DVL2 and DVL3 expressed in AGS. Unknown expression of DVL1 in AGS. No known mutations in AGS.
- SFRP1: levels 0-1. Description: Soluble frizzled-related proteins (sFRPS) function as modulators of Wnt signaling through direct interaction with Wnts. They have a role in regulating cell growth and differentiation in specific cell types. SFRP1 decreases intracellular beta-catenin levels.   HGNC: SFRP1   Uniprot: Q8N474 (SFRP1_HUMAN)   Observation: Reported to be inactive in unperturbed AGS cells in 1 publication (PMID 17035233)
- SFRP1gene: levels 0-1. Description: Soluble frizzled-related proteins (sFRPS) function as modulators of Wnt signaling through direct interaction with Wnts. They have a role in regulating cell growth and differentiation in specific cell types. SFRP1 decreases intracellular beta-catenin levels.   HGNC: SFRP1   Uniprot: Q8N474 (SFRP1_HUMAN)   Observation: Reported to be inactive in unperturbed AGS cells in 1 publication (PMID 17035233)
- Caspase37: levels 0-2. Description: Involved in the activation cascade of caspases responsible for apoptosis execution.   HGNC: CASP3 CASP7   Uniprot: P42574 (CASP3_HUMAN) P55210 (CASP7_HUMAN)   Observation: Expressed in AGS. No known mutations in AGS. Caspase 3 reported to be inactive in unperturbed AGS cells in 4 publications (PMID 22963678, 22961809, 21245990, 19755509)
- betacatenin: levels 0-1. Description: Key downstream component of the canonical Wnt signaling pathway. In the absence of Wnt, forms a complex with AXIN1, AXIN2, APC, CSNK1A1 and GSK3B that promotes phosphorylation on N-terminal Ser and Thr residues and ubiquitination of CTNNB1 via BTRC and its subsequent degradation by the proteasome. In the presence of Wnt ligand, CTNNB1 is not ubiquitinated and accumulates in the nucleus, where it acts as a coactivator for transcription factors of the TCF/LEF family, leading to activate Wnt responsive genes. Involved in the regulation of cell adhesion.   HGNC: CTNNB1
- betaTrCP: levels 0-1. Description: Substrate recognition component of a SCF (SKP1-CUL1-F-box protein) E3 ubiquitin-protein ligase complex which mediates the ubiquitination and subsequent proteasomal degradation of target proteins. Probably recognizes and binds to phosphorylated target proteins. SCF(FBXW11) mediates the ubiquitination of phosphorylated CTNNB1 and participates in Wnt signaling.   HGNC: BTRC   Uniprot: Q9UKB1 (FBW1B_HUMAN)   Observation: Expressed in AGS. No known mutations in AGS.
- MMP: levels 0-1. Description: MMP-2, MMP-7 and MMP-9 can cleave cell surface pro-HB-EGF and liberate the soluble active growth factor (PMID 16266693)   HGNC: MMP2 MMP7 MMP9   Uniprot: P08253 (MMP2_HUMAN) P09237 (MMP7_HUMAN) P14780 (MMP9_HUMAN)   Observation: Not expressed in AGS. No known mutations in AGS. Reported to be active in unperturbed AGS cells in 10 publications (PMID 20963626, 20840540, 20651362, 23153558, 20498032, 18347140, 20498032, 20963626, 20651362, 20498032) and inactive in 3 publications (PMID 12808021, 20584780, 20840540)
- Egr1: levels 0-1. Description: Transcriptional regulator. Recognizes and binds to the DNA sequence 5'-CGCCCCCGC-3'(EGR-site). Activates the transcription of target genes whose products are required for mitogenesis and differentiation.   HGNC: EGR1   Uniprot: P18146 (EGR1_HUMAN)   Observation: Expressed in AGS. No known mutations in AGS. Reported to be inactive in unperturbed AGS cells in 1 publication (PMID 15155664)
- LEF: levels 0-1. Description: Participates in the Wnt signaling pathway. Activates transcription of target genes in the presence of CTNNB1 and EP300. May play a role in hair cell differentiation and follicle morphogenesis. Isoform 1 transcriptionally activates MYC and CCND1 expression and enhances proliferation of pancreatic tumor cells.   HGNC: LEF1   Uniprot: Q9UJU2 (LEF1_HUMAN)   Observation: No known mutations in AGS. Reported to be active in unperturbed AGS cells in 2 publications (PMID 23982808, 21042278)
- Prosurvival: levels 0-3
- cMYC: levels 0-1. Description: Transcription factor that binds DNA in a non-specific manner, yet also specifically recognizes the core sequence 5'-CAC[GA]TG-3'. Activates the transcription of growth-related genes.   HGNC: MYC   Uniprot: P01106 (MYC_HUMAN)   Observation: Reported to be active in unperturbed AGS cells in 4 publications (PMID 23982808, 22907434, 21042278, 15878526) and inactive in 1 publication (PMID 21447180).
- TCF: levels 0-1. Description: Participates in the Wnt signaling pathway and modulates MYC expression by binding to its promoter in a sequence-specific manner. Acts as repressor in the absence of CTNNB1, and as activator in its presence.   HGNC: TCF7 TCF7L1 TCF7L2   Uniprot: P36402 (TCF7_HUMAN) Q9HCS4 (TF7L1_HUMAN) Q9NQB0 (TF7L2_HUMAN)   Observation: TCF7L2 expressed in AGS, unknown expression for other isoforms. No known mutations in AGS. Reported to be active in unperturbed AGS cells in 3 publications (PMID 23982808, 21042278, 19798449)
- NLK: levels 0-1. Description: Serine/threonine-protein kinase that regulates a number of transcription factors with key roles in cell fate determination.   HGNC: NLK   Uniprot: Q9UBE8 (NLK_HUMAN)   Observation: Expressed in AGS. No known mutations in AGS.
- DKK1gene: levels 0-1. Description: Antagonizes canonical Wnt signaling by inhibiting LRP5/6 interaction with Wnt and by forming a ternary complex with the transmembrane protein KREMEN that promotes internalization of LRP5/6.   HGNC: DKK1 DKK2 DKK3 DKK4   Uniprot: O94907 (DKK1_HUMAN) Q9UBU2 (DKK2_HUMAN) Q9UBP4 (DKK3_HUMAN) Q9UBT3 (DKK4_HUMAN)   Observation: DKK1 expressed in AGS. Other isoforms (DKK2, DKK3, DKK4) not expresed. No known mutations in AGS.
- CCND1: levels 0-2. Description:   HGNC:   Uniprot: Q6FI00 (Q6FI00_HUMAN)   Observation: Reported to be active in unperturbed AGS cells in 4 publications (PMID 21447180. 23982808, 22907434, 22710759) and inactive in 1 publication (PMID 15878526)

Logical rules
- RTPK: level 1 if (RTPKgene or MMP) and not (p38alpha or MEK); otherwise 0
   inputs: MMP (activates), RTPKgene (activates), MEK (inhibits), p38alpha (inhibits)
   PMID 16816379, PMID 22290393, PMID 22011788, PMID 18347140
- SHC1: level 1 if RTPK or not PTEN; otherwise 0
   inputs: RTPK (activates), PTEN (inhibits)
   PMID 9722530
- GRB2: level 1 if SHC1; otherwise 0
   inputs: SHC1 (activates)
   PMID 20498032, PMID 20651362, PMID 9722530
- SOS: level 1 if GRB2 or not ERK; otherwise 0
   inputs: GRB2 (activates), ERK (inhibits)
   PMID 20498032, PMID 20651362
- Ras: level 1 if SOS or SHP2; otherwise 0
   inputs: SHP2 (activates), SOS (activates)
   PMID 20498032, PMID 20963626, PMID 23922955, PMID 23153558, PMID 20840540, PMID 20651362
- Raf: level 1 if Ras or not (Rheb or AKT or ERK); otherwise 0
   inputs: Rheb (inhibits), Ras (activates), AKT (inhibits), ERK (inhibits)
   PMID 19437514, PMID 20963626, PMID 14963045
- MEK: level 1 if Raf or MAP3K8 or not ERK; otherwise 0
   inputs: Raf (activates), MAP3K8 (activates), ERK (inhibits)
   PMID 23922955, PMID 19038233
- ERK: level 1 if MEK or not DUSP6; otherwise 0
   inputs: MEK (activates), DUSP6 (inhibits)
   PMID 22961809, PMID 22325465, PMID 21509655, PMID 21042278, PMID 20388956, PMID 19755509
- DUSP6: level 1 if ERK or mTORC1; otherwise 0
   inputs: mTORC1 (activates), ERK (activates)
- TAK1: level 1 if TAB; otherwise 0
   inputs: TAB (activates)
   PMID 24009751, PMID 16495515
- MKK3: level 1 if ASK1 or TAK1; otherwise 0
   inputs: ASK1 (activates), TAK1 (activates)
- ASK1: level 1 if not AKT; otherwise 0
   inputs: AKT (inhibits)
   PMID 21187402
- TAB: level 1 if not p38alpha; otherwise 0
   inputs: p38alpha (inhibits)
   PMID 24009751
- p38alpha: level 1 if (MKK3 or MKK4) and not DUSP1; otherwise 0
   inputs: MKK4 (activates), DUSP1 (inhibits), MKK3 (activates)
   PMID 18702686, PMID 19020743, PMID 12540563, PMID 23609053, PMID 20651362, PMID 22961809
- DUSP1: level 1 if p38alpha or MSK; otherwise 0
   inputs: MSK (activates), p38alpha (activates)
   PMID 18922965
- MKK4: level 1 if MEKK4 or MLK3 or TAK1 or GRAP2; otherwise 0
   inputs: MEKK4 (activates), GRAP2 (activates), MLK3 (activates), TAK1 (activates)
   PMID 18356158
- MKK7: level 1 if TAK1 or GRAP2; otherwise 0
   inputs: GRAP2 (activates), TAK1 (activates)
- MEKK4: level 1 if Rac; otherwise 0
   inputs: Rac (activates)
- MLK3: level 1 if Rac; otherwise 0
   inputs: Rac (activates)
   PMID 20150185
- Rac: level 1 if Dvl or mTORC2; otherwise 0
   inputs: Dvl (activates), mTORC2 (activates)
   PMID 20963626, PMID 15303276, PMID 23153558, PMID 20840540
- JNK: level 1 if (MKK7 or MKK4) and not DUSP1; otherwise 0
   inputs: MKK4 (activates), DUSP1 (inhibits), MKK7 (activates)
   PMID 23609053, PMID 22961809, PMID 21187402, PMID 20150185, PMID 18702686, PMID 18356158
- GRAP2: level 1 if not p38alpha; otherwise 0
   inputs: p38alpha (inhibits)
- SHP2: level 1 if GAB; otherwise 0
   inputs: GAB (activates)
   PMID 22325465, PMID 14963045
- GAB: level 1 if GRB2 and not ERK; otherwise 0
   inputs: GRB2 (activates), ERK (inhibits)
- IKKB: level 1 if TAK1 and not p53; otherwise 0
   inputs: p53 (inhibits), TAK1 (activates)
   PMID 21294676, PMID 16495515
- IKKA: level 1 if AKT; otherwise 0
   inputs: AKT (activates)
   PMID 16495515
- AKT: level 1 if PDK1 or mTORC2; otherwise 0
   inputs: PDK1 (activates), mTORC2 (activates)
   PMID 23153558, PMID 22907434, PMID 22710759, PMID 22543857, PMID 22421143, PMID 22336586
- IRS1: level 1 if not (S6K or ERK or IKKB); otherwise 0
   inputs: S6K (inhibits), IKKB (inhibits), ERK (inhibits)
   PMID 17344071
- Caspase8: level 1 if not CFLAR; otherwise 0
   inputs: CFLAR (inhibits)
- PTENgene: level 1 if Egr1; otherwise 0
   inputs: Egr1 (activates)
- Caspase9: level 1 if CytochromeC; otherwise 0
   inputs: CytochromeC (activates)
   PMID 23534755
- FOXO: level 1 if not (AKT or NLK); otherwise 0
   inputs: NLK (inhibits), AKT (inhibits)
   PMID 16373335
- TSC: level 1 if GSK3 and not (IKKB or AKT or RSK or ERK); otherwise 0
   inputs: RSK (inhibits), GSK3 (activates), IKKB (inhibits), AKT (inhibits), ERK (inhibits)
- pras40: level 1 if not AKT; otherwise 0
   inputs: AKT (inhibits)
- BCL2: level 1 if not BAD; otherwise 0
   inputs: BAD (inhibits)
   PMID 23311997, PMID 22961809, PMID 22907434, PMID 22710759, PMID 21610320, PMID 17304508
- p53: level 1 if p38alpha and not MDM2; otherwise 0
   inputs: MDM2 (inhibits), p38alpha (activates)
- Rheb: level 1 if not TSC; otherwise 0
   inputs: TSC (inhibits)
- mTORC1: level 1 if (Rheb or RSK) and not pras40; otherwise 0
   inputs: pras40 (inhibits), Rheb (activates), RSK (activates)
   PMID 22421143, PMID 22907434
- PTEN: level 1 if PTENgene and not GSK3; otherwise 0
   inputs: PTENgene (activates), GSK3 (inhibits)
- BAD: level 1 if not AKT and not RSK; otherwise 0
   inputs: RSK (inhibits), AKT (inhibits)
   PMID 20727916
- mTORC2: level 1 if TSC and not S6K; otherwise 0
   inputs: TSC (activates), S6K (inhibits)
   PMID 22421143, PMID 22907434
- MDM2gene: level 1 if NFkB or p53; otherwise 0
   inputs: NFkB (activates), p53 (activates)
   PMID 22963678, PMID 20020415
- S6K: level 1 if PDK1 or mTORC1; otherwise 0
   inputs: PDK1 (activates), mTORC1 (activates)
   PMID 22907434, PMID 22543857, PMID 22336586, PMID 21610320, PMID 12433206, PMID 18922971
- MDM2: level 1 if (AKT or MDM2gene) and not S6K; otherwise 0
   inputs: MDM2gene (activates), S6K (inhibits), AKT (activates)
   PMID 22963678, PMID 20020415
- CytochromeC: level 1 if BAX and not BCL2; otherwise 0
   inputs: BAX (activates), BCL2 (inhibits)
- BAX: level 1 if p53; otherwise 0
   inputs: p53 (activates)
   PMID 22710759, PMID 23311997, PMID 17304508, PMID 22961809
- NFkB: level 1 if IKKA or IKKB or MSK; otherwise 0
   inputs: IKKA (activates), MSK (activates), IKKB (activates)
   PMID 23915189, PMID 20388956, PMID 21245990, PMID 20963626, PMID 19020743
- MAP3K8: level 1 if IKKB; otherwise 0
   inputs: IKKB (activates)
   PMID 23828905
- PI3K: level 1 if GAB or IRS1 or Ras; otherwise 0
   inputs: GAB (activates), Ras (activates), IRS1 (activates)
   PMID 20963626, PMID 20840540, PMID 20651362, PMID 20498032
- PDK1: level 1 if PI3K and not PTEN; otherwise 0
   inputs: PI3K (activates), PTEN (inhibits)
   PMID 22325465
- LRP: level 1 if (Fz or ERK or JNK or p38alpha) and not DKK1; otherwise 0
   inputs: DKK1 (inhibits), Fz (activates), JNK (activates), ERK (activates), p38alpha (activates)
   PMID 23982808
- ITCH: level 1 if JNK; otherwise 0
   inputs: JNK (activates)
- DKK1: level 1 if DKK1gene; otherwise 0
   inputs: DKK1gene (activates)
- Fz: level 1 if not SFRP1; otherwise 0
   inputs: SFRP1 (inhibits)
   PMID 23982808
- Antisurvival: level 3 if Caspase37:2 and FOXO; level 2 if (Caspase37:2 and not FOXO) or (Caspase37:1 and FOXO); level 1 if (Caspase37:1 and not FOXO) or (not Caspase37 and FOXO); otherwise 0
   inputs: FOXO (activates), Caspase37 (regulates)
- Axin: level 1 if not LRP; otherwise 0
   inputs: LRP (inhibits)
   PMID 15878526, PMID 21042278
- GSK3: level 1 if not (LRP or RSK or S6K or ERK or p38alpha or Dvl or AKT); otherwise 0
   inputs: Dvl (inhibits), LRP (inhibits), S6K (inhibits), RSK (inhibits), AKT (inhibits), ERK (inhibits), p38alpha (inhibits)
   PMID 22710759, PMID 22325465, PMID 21447180, PMID 20447678, PMID 19060929, PMID 18823436
- RTPKgene: level 1 if FOXO; otherwise 0
   inputs: FOXO (activates)
- RSK: level 1 if ERK and PDK1; otherwise 0
   inputs: PDK1 (activates), ERK (activates)
- MSK: level 1 if ERK or p38alpha; otherwise 0
   inputs: ERK (activates), p38alpha (activates)
- CFLAR: level 1 if AKT and not ITCH; otherwise 0
   inputs: ITCH (inhibits), AKT (activates)
   PMID 21245990
- CK1: level 1 if not LRP; otherwise 0
   inputs: LRP (inhibits)
- Dvl: level 1 if Fz; otherwise 0
   inputs: Fz (activates)
- SFRP1: level 1 if SFRP1gene; otherwise 0
   inputs: SFRP1gene (activates)
   PMID 17035233
- SFRP1gene: level 1 if not cMYC; otherwise 0
   inputs: cMYC (inhibits)
   PMID 17035233
- Caspase37: level 2 if Caspase8 and Caspase9; level 1 if (Caspase8 and not Caspase9) or (not Caspase8 and Caspase9); otherwise 0
   inputs: Caspase9 (activates), Caspase8 (activates)
   PMID 22963678, PMID 22961809, PMID 21245990, PMID 19755509
- betacatenin: level 1 if IKKA or not betaTrCP; otherwise 0
   inputs: IKKA (activates), betaTrCP (inhibits)
   PMID 22421143, PMID 21447180, PMID 15878526
- betaTrCP: level 1 if Axin and GSK3 and CK1; otherwise 0
   inputs: CK1 (activates), Axin (activates), GSK3 (activates)
- MMP: level 1 if LEF; otherwise 0
   inputs: LEF (activates)
   PMID 20963626, PMID 20840540, PMID 20651362, PMID 23153558, PMID 20498032, PMID 18347140
- Egr1: level 1 if not TCF; otherwise 0
   inputs: TCF (inhibits)
- LEF: level 1 if betacatenin; otherwise 0
   inputs: betacatenin (activates)
   PMID 23982808, PMID 21042278
- Prosurvival: level 3 if CCND1:2 and cMYC; level 2 if (CCND1:2 and not cMYC) or (CCND1:1 and cMYC); level 1 if (CCND1:1 and not cMYC) or (not CCND1 and cMYC); otherwise 0
   inputs: CCND1 (regulates), cMYC (activates)
- cMYC: level 1 if TCF; otherwise 0
   inputs: TCF (activates)
- TCF: level 1 if betacatenin or not NLK; otherwise 0
   inputs: betacatenin (activates), NLK (inhibits)
   PMID 23982808, PMID 21042278, PMID 19798449
- NLK: level 1 if TAK1; otherwise 0
   inputs: TAK1 (activates)
- DKK1gene: level 1 if TCF and not cMYC; otherwise 0
   inputs: TCF (activates), cMYC (inhibits)
- CCND1: level 2 if RSK and TCF; level 1 if (RSK and not TCF) or (not RSK and TCF); otherwise 0
   inputs: RSK (activates), TCF (activates)
   PMID 21447180, PMID 23982808, PMID 22907434, PMID 22710759, PMID 15878526